Equation: N-acetyl-beta-alanine + H2O = beta-alanine + acetate
Left side:
- N-acetyl-beta-alanine [N-acetyl-β-alaninate]: CHEBI:57857; formula C5H8NO3, charge -1; SMILES CC(=O)NCCC(=O)[O-]
- H2O [water]: CHEBI:15377; formula H2O, charge 0; SMILES O
Right side:
- beta-alanine [β-alanine zwitterion]: CHEBI:57966; formula C3H7NO2, charge 0; SMILES [NH3+]CCC(=O)[O-]
- acetate: CHEBI:30089; formula C2H3O2, charge -1; SMILES CC(=O)[O-]
Reaction SMILES (left to right): CC(=O)NCCC(=O)[O-].[H]O[H]>>[NH3+]CCC(=O)[O-].CC(=O)[O-]
Status: approved, chemically balanced.

Enzyme classification: EC 3.5.1.21, N-acetyl-beta-alanine deacetylase
Gene Ontology function: GO:0050117 N-acetyl-beta-alanine deacetylase activity
Cross-references: MetaCyc N-ACETYL-BETA-ALANINE-DEACETYLASE-RXN; KEGG R00909
Comment: Published in: Fujimoto, D., Koyama, T. and Tamiya, N. N-Acetyl-beta-alanine deacetylase in hog kidney. Biochim. Biophys. Acta 167 (1968) 407–413.
Rhea entry RHEA:23212.
